Organism: Pseudomonas syringae pv. tomato (strain ATCC BAA-871 / DC3000)

Member: 3-ketoacyl-CoA thiolase, gene fadA (PSPTO_3516), UniProt Q87ZB3, EC 2.3.1.16
  an acyl-CoA + acetyl-CoA = a 3-oxoacyl-CoA + CoA [RHEA:21564]
  Location: Cytoplasm
  Evidence for the pathway: by sequence model
Member: Fatty acid oxidation complex subunit alpha, gene fadB (PSPTO_3517), UniProt Q87ZB2, EC 4.2.1.17, 5.1.2.3, 5.3.3.8, 1.1.1.35
  a (3S)-3-hydroxyacyl-CoA + NAD(+) = a 3-oxoacyl-CoA + NADH + H(+) [RHEA:22432]
  a (3S)-3-hydroxyacyl-CoA = a (2E)-enoyl-CoA + H2O [RHEA:16105]
  a 4-saturated-(3S)-3-hydroxyacyl-CoA = a (3E)-enoyl-CoA + H2O [RHEA:20724]
  (3S)-3-hydroxybutanoyl-CoA = (3R)-3-hydroxybutanoyl-CoA [RHEA:21760]
  a (3Z)-enoyl-CoA = a 4-saturated (2E)-enoyl-CoA [RHEA:45900]
  a (3E)-enoyl-CoA = a 4-saturated (2E)-enoyl-CoA [RHEA:45228]
  Evidence for the pathway: by sequence model

Pathway: fatty acid beta-oxidation (lipid metabolism) in Pseudomonas syringae pv. tomato (strain ATCC BAA-871 / DC3000).
